Monoamine oxidase (Amine oxidase [flavin-containing], mao, UniProt Q6NSN2)

Organism: Danio rerio
EC: 1.4.3.4

Function:
Catalyzes the oxidative deamination of biogenic and xenobiotic amines and has important functions in the metabolism of neuroactive and vasoactive amines in the central nervous system and peripheral tissues. Oxidizes both 5-hydroxytryptamine (5-HT) and beta-phenylethylamine (PEA).

Reactions catalysed:
1-Methylhistamine + Water + Oxygen => Methylimidazole acetaldehyde + Ammonia + Hydrogen peroxide
Phenylethylamine + Oxygen + Water <=> Phenylacetaldehyde + Ammonia + Hydrogen peroxide
Tyramine + Water + Oxygen => 4-Hydroxyphenylacetaldehyde + Ammonia + Hydrogen peroxide
Dopamine + Water + Oxygen => 3,4-Dihydroxyphenylacetaldehyde + Ammonia + Hydrogen peroxide
3-Methoxytyramine + Water + Oxygen => Homovanillin + Hydrogen peroxide + Ammonia
Norepinephrine + Water + Oxygen => 3,4-Dihydroxymandelaldehyde + Ammonia + Hydrogen peroxide
Normetanephrine + Water + Oxygen => 3-Methoxy-4-hydroxyphenylglycolaldehyde + Ammonia + Hydrogen peroxide
Metanephrine + Water + Oxygen => 3-Methoxy-4-hydroxyphenylglycolaldehyde + Hydrogen peroxide + Methylammonium